UMP biosynthesis via salvage pathway in Lactococcus lactis subsp. cremoris (strain SK11)

Class: Pyrimidine metabolism

Sub-pathway: UMP from uracil
Step 1 of 1: Uracil phosphoribosyltransferase, gene upp (LACR_2185), UniProt Q02WM7, EC 2.4.2.9
  UMP + diphosphate = 5-phospho-alpha-D-ribose 1-diphosphate + uracil [RHEA:13017]
  Cofactors: Mg(2+)
  Regulation: Allosterically activated by GTP.
  Evidence for the pathway: by sequence model

Sub-pathway: UMP from uridine
Step 1 of 1: Uridine kinase, gene udk (LACR_1825), UniProt Q02XK6, EC 2.7.1.48
  uridine + ATP = UMP + ADP + H(+) [RHEA:16825]
  cytidine + ATP = CMP + ADP + H(+) [RHEA:24674]
  Location: Cytoplasm
  Evidence for the pathway: by sequence model
